TSH
Source: NetPath, through Pathway Commons. Organism: Homo sapiens.
Genes (44): ATP1A1, BSG, CALR, CANX, CCND3, CCNE1, CDK2, CDK4, CDKN1B, CGA, GNA11, GNA12, GNA13, GNAI1, GNAI2, GNAI3, GNAO1, GNAQ, GNAS, HRAS, HSPA5, HSPA8, IGF1R, IRS2, JAK1, JAK2, KCNIP3, NFKBIA, NFKBIB, PIK3CA, PIK3R1, PIK3R2, PRKACA, RAF1, RALGDS, RB1, SCRIB, SHC1, SLC16A1, SOCS1, SOCS3, STAT3, TSHB, TSHR
Pathway Commons derived these pairs by rule from the database's reactions. Any PMIDs belong to those reactions, and may not test the pair.

Relations between its molecules:
- CCND3 changes the state of RB1 [PMID 1826560, 1828392, 1828393, 1828394, 8246996, 8413249 and 22 more].
- CDK4 changes the state of RB1 [PMID 1756735, 1826560, 1828392, 1828393, 1828394, 8246996 and 232 more].
- CCND3 controls phosphorylation of RB1 [PMID 8449399, 8805225, 9190208, 9447971, 9508775, 10207050 and 12 more].
- CDK4 controls phosphorylation of RB1 [PMID 1756735, 8449399, 8626527, 8805225, 9003781, 9010227 and 221 more].
- Found in complexes with one another: CCND3, CDK4 [PMID 8930396, 9447971, 14681455].
- Found in complexes with one another: CDK4, CDKN1B.
- Found in complexes with one another: CGA, TSHB.
- Found in complexes with one another: PIK3R1, PIK3R2.
- ATP1A1 interacts with TSHR [PMID 19466745].
- BSG interacts with SLC16A1 [PMID 10921872, 14607782, 23097496, 27294876, 35271311].
- Each of CALR, CANX interacts with TSHR [PMID 12383251].
- CCND3 interacts with CDK4 [PMID 9106657, 9508775, 9716181, 10342870, 10477583, 11360184 and 26 more]; CDKN1B [PMID 8978686, 9716181, 10342870, 10597239, 11360184, 14597415 and 7 more].
- CCNE1 interacts with CDK2 [PMID 1388288, 7799941, 8560263, 8647086, 8662825, 8756624 and 71 more].
- CDK2 interacts with CDKN1B [PMID 8684460, 8978686, 9192873, 9218599, 9311993, 9380407 and 60 more].
- CDK4 interacts with CDKN1B [PMID 8978686, 9106657, 9311993, 9464540, 9632134, 9658399 and 27 more].
- CDKN1B interacts with HSPA8 [PMID 10198213, 26775844].
- CGA interacts with TSHB [PMID 3398850, 3839756, 6267989, 9267761]; TSHR [PMID 6138364, 8626810, 12960016, 15650352, 18606720, 19386596 and 1 more].
- Each of GNA11, GNA12, GNA13, GNAI1, GNAI2, GNAI3, GNAO1 interacts with TSHR [PMID 8552586, 9099903, 17891229].
- GNAQ interacts with TSHR [PMID 8188646, 8552586, 9099903, 17891229].
- GNAS interacts with TSHR [PMID 8552586, 9099903, 9525885, 17891229].
- HRAS interacts with PIK3CA [PMID 8665852, 9150145, 10783161, 11313862, 14724584, 24412244]; PIK3R1 [PMID 9150145, 10212255, 11313862, 15021914, 17540175, 20080631 and 2 more]; PIK3R2 [PMID 11313862, 15021914]; RAF1 [PMID 7523381, 7862125, 7969158, 8332187, 8332195, 8530446 and 49 more]; RALGDS [PMID 7809086, 7935463, 7972015, 8550624, 9038168, 9150145 and 10 more].
- HSPA5 interacts with TSHR [PMID 12383251, 33961781].
- IGF1R interacts with TSHR [PMID 18768899].
- IRS2 interacts with SHC1 [PMID 11505033, 15705774].
- JAK1 interacts with SOCS1 [PMID 10707961, 10950967, 11133764, 19638576, 29674694, 29991678 and 1 more]; SOCS3 [PMID 10373548, 10707961, 10950967, 19638576]; TSHR [PMID 10809230].
- Each of JAK2, STAT3 interacts with TSHR [PMID 10809230].
- KCNIP3 interacts with TSHR [PMID 19299442].
- NFKBIA interacts with PRKACA [PMID 15637292, 19531803].
- NFKBIB interacts with PRKACA [PMID 15637292].
- PIK3CA interacts with PIK3R1 [PMID 7929193, 7957566, 9113989, 9235916, 9565634, 10358772 and 28 more]; PIK3R2 [PMID 9113989, 10358772, 11313862, 19380743, 22402981, 23604317 and 6 more].
- PIK3R1 interacts with TSHR [PMID 11588145, 12668683, 15062572].
- SCRIB interacts with TSHR [PMID 15775968].
- TSHB interacts with TSHR [PMID 2558651, 6138364, 8626810, 12960016, 15650352, 18606720 and 2 more].